Relations of Homo sapiens NFIA-AS2 in Comparative Toxicogenomics Database, through Pathway Commons

NFIA-AS2 is affected by Aflatoxin B2 alpha [PMID 30157460]; benzo[e]pyrene [PMID 30157460]; methapyrilene [PMID 30157460].